Organism: Homo sapiens

Ligands in cell-cell communication lists:
- GLS+SLC17A6: listed by OmniPath ligrecextra; PMID 31776169, 32594024, 24155668
- GLS+SLC17A7: listed by OmniPath ligrecextra; PMID 31776169, 32594024, 24155668
- GLS+SLC17A8: listed by OmniPath ligrecextra; PMID 31776169, 32594024, 24155668
- GLS+SLC1A1: listed by OmniPath ligrecextra; PMID 31776169, 32594024, 24155668
- GLS+SLC1A2: listed by OmniPath ligrecextra; PMID 31776169, 32594024, 24155668
- GLS+SLC1A3: listed by OmniPath ligrecextra; PMID 31776169, 32594024, 24155668
- GLS+SLC1A6: listed by OmniPath ligrecextra; PMID 31776169, 32594024, 24155668
- GLS+SLC1A7: listed by OmniPath ligrecextra; PMID 31776169, 32594024, 24155668
- GLS2+SLC17A6: listed by OmniPath ligrecextra; PMID 31776169, 32594024, 24155668
- GLS2+SLC17A7: listed by OmniPath ligrecextra; PMID 31776169, 32594024, 24155668
- GLS2+SLC17A8: listed by OmniPath ligrecextra; PMID 31776169, 32594024, 24155668
- GLS2+SLC1A1: listed by OmniPath ligrecextra; PMID 31776169, 32594024, 24155668
- GLS2+SLC1A2: listed by OmniPath ligrecextra; PMID 31776169, 32594024, 24155668
- GLS2+SLC1A3: listed by OmniPath ligrecextra; PMID 31776169, 32594024, 24155668
- GLS2+SLC1A6: listed by OmniPath ligrecextra; PMID 31776169, 32594024, 24155668
- GLS2+SLC1A7: listed by OmniPath ligrecextra; PMID 31776169, 32594024, 24155668
- Glutamate (made or released through SLC17A6+GLS): listed by CellPhoneDB v5; Signaling by Glutamate; ligand-receptor
- Glutamate (made or released through SLC17A6+GLS2): listed by CellPhoneDB v5; Signaling by Glutamate; ligand-receptor
- Glutamate (made or released through SLC17A7+GLS): listed by CellPhoneDB v5; Signaling by Glutamate; ligand-receptor
- Glutamate (made or released through SLC17A7+GLS2): listed by CellPhoneDB v5; Signaling by Glutamate; ligand-receptor
- Glutamate (made or released through SLC17A8+GLS): listed by CellPhoneDB v5; Signaling by Glutamate; ligand-receptor
- Glutamate (made or released through SLC17A8+GLS2): listed by CellPhoneDB v5; Signaling by Glutamate; ligand-receptor
- Glutamate (made or released through SLC1A1+GLS): listed by CellPhoneDB v5; Signaling by Glutamate; ligand-receptor
- Glutamate (made or released through SLC1A1+GLS2): listed by CellPhoneDB v5; Signaling by Glutamate; ligand-receptor
- Glutamate (made or released through SLC1A2+GLS): listed by CellPhoneDB v5; Signaling by Glutamate; ligand-receptor
- Glutamate (made or released through SLC1A2+GLS2): listed by CellPhoneDB v5; Signaling by Glutamate; ligand-receptor
- Glutamate (made or released through SLC1A3+GLS): listed by CellPhoneDB v5; Signaling by Glutamate; ligand-receptor
- Glutamate (made or released through SLC1A3+GLS2): listed by CellPhoneDB v5; Signaling by Glutamate; ligand-receptor
- Glutamate (made or released through SLC1A6+GLS): listed by CellPhoneDB v5; Signaling by Glutamate; ligand-receptor
- Glutamate (made or released through SLC1A6+GLS2): listed by CellPhoneDB v5; Signaling by Glutamate; ligand-receptor
- Glutamate (made or released through SLC1A7+GLS): listed by CellPhoneDB v5; Signaling by Glutamate; ligand-receptor
- Glutamate (made or released through SLC1A7+GLS2): listed by CellPhoneDB v5; Signaling by Glutamate; ligand-receptor
- SLC17A6+GLS: listed by CellChatDB v2; Glutamate signalling; non-protein signaling; PMID 24155668, 31776169, 32594024
- SLC17A6+GLS2: listed by CellChatDB v2; Glutamate signalling; non-protein signaling; PMID 24155668, 31776169, 32594024
- SLC17A7+GLS: listed by CellChatDB v2; Glutamate signalling; non-protein signaling; PMID 24155668, 31776169, 32594024
- SLC17A7+GLS2: listed by CellChatDB v2; Glutamate signalling; non-protein signaling; PMID 24155668, 31776169, 32594024
- SLC17A8+GLS: listed by CellChatDB v2; Glutamate signalling; non-protein signaling; PMID 24155668, 31776169, 32594024
- SLC17A8+GLS2: listed by CellChatDB v2; Glutamate signalling; non-protein signaling; PMID 24155668, 31776169, 32594024
- SLC1A1+GLS: listed by CellChatDB v2; Glutamate signalling; non-protein signaling; PMID 24155668, 31776169, 32594024
- SLC1A1+GLS2: listed by CellChatDB v2; Glutamate signalling; non-protein signaling; PMID 24155668, 31776169, 32594024
- SLC1A2+GLS: listed by CellChatDB v2; Glutamate signalling; non-protein signaling; PMID 24155668, 31776169, 32594024
- SLC1A2+GLS2: listed by CellChatDB v2; Glutamate signalling; non-protein signaling; PMID 24155668, 31776169, 32594024
- SLC1A3+GLS: listed by CellChatDB v2; Glutamate signalling; non-protein signaling; PMID 24155668, 31776169, 32594024
- SLC1A3+GLS2: listed by CellChatDB v2; Glutamate signalling; non-protein signaling; PMID 24155668, 31776169, 32594024
- SLC1A6+GLS: listed by CellChatDB v2; Glutamate signalling; non-protein signaling; PMID 24155668, 31776169, 32594024
- SLC1A6+GLS2: listed by CellChatDB v2; Glutamate signalling; non-protein signaling; PMID 24155668, 31776169, 32594024
- SLC1A7+GLS: listed by CellChatDB v2; Glutamate signalling; non-protein signaling; PMID 24155668, 31776169, 32594024
- SLC1A7+GLS2: listed by CellChatDB v2; Glutamate signalling; non-protein signaling; PMID 24155668, 31776169, 32594024

Receptor: GRIN1+GRIN2D